Equation: 2-epi-5-epi-valiolone + ATP = 2-epi-5-epi-valiolone 7-phosphate + ADP + H(+)
Left side:
- 2-epi-5-epi-valiolone: CHEBI:84187; formula C7H12O6, charge 0; SMILES O=C1C[C@@](O)(CO)[C@@H](O)[C@H](O)[C@@H]1O
- ATP [ATP(4−)]: CHEBI:30616; formula C10H12N5O13P3, charge -4; SMILES Nc1ncnc2c1ncn2[C@@H]1O[C@H](COP(=O)([O-])OP(=O)([O-])OP(=O)([O-])[O-])[C@@H](O)[C@H]1O
Right side:
- 2-epi-5-epi-valiolone 7-phosphate [2-epi-5-epi-valiolone 7-phosphate(2−)]: CHEBI:84362; formula C7H11O9P, charge -2; SMILES O=C1C[C@@](O)(COP(=O)([O-])[O-])[C@@H](O)[C@H](O)[C@@H]1O
- ADP [ADP(3−)]: CHEBI:456216; formula C10H12N5O10P2, charge -3; SMILES Nc1ncnc2c1ncn2[C@@H]1O[C@H](COP(=O)([O-])OP(=O)([O-])[O-])[C@@H](O)[C@H]1O
- H(+) [hydron]: CHEBI:15378; formula H, charge 1; SMILES [H+]
Reaction SMILES (left to right): O=C1C[C@@](O)(CO)[C@@H](O)[C@H](O)[C@@H]1O.NC1=NC=NC2=C1N=CN2[C@@H]1O[C@H](COP(=O)([O-])OP(=O)([O-])OP(=O)([O-])[O-])[C@@H](O)[C@H]1O>>O=C1C[C@@](O)(COP(=O)([O-])[O-])[C@@H](O)[C@H](O)[C@@H]1O.NC1=NC=NC2=C1N=CN2[C@@H]1O[C@H](COP(=O)([O-])OP(=O)([O-])[O-])[C@@H](O)[C@H]1O.[H+]
Status: approved, chemically balanced.

Enzymes curated in Swiss-Prot (1 proteins, 1 organisms):
- Actinoplanes sp. (strain ATCC 31044 / CBS 674.73 / SE50/110): acbM (Q8RIS8; experimental; PMID:11937512)

Literature: PMID:11937512

Enzyme classification: EC 2.7.1.188, 2-epi-5-epi-valiolone 7-kinase
Cross-references: MetaCyc RXN-16279
Rhea entry RHEA:44364.
